Depiction of the notch intercellular signaling pathway where activated DLL1 binds to NECD resulting in the cleavage of the extracellular domain by ADAM (S2 cleavage)
The Potential of Phytochemicals to Overcome Multidrug Resistance in Metastatic Melanoma. Jacqueline Maphutha, et al. Chem Biodivers. 2025 Nov 21;23(1). PMC12761366, F5

Depiction of the notch intercellular signaling pathway where activated DLL1 binds to NECD resulting in the cleavage of the extracellular domain by ADAM (S2 cleavage). Followed by the cleavage of NICD by γ‐secretase (S3 cleavage). NICD is free to bind to a complex in the cytosol comprising of CSL (CBF1, Su(H), Lag‐1), MAM, and p300. After binding, the complex is translocated into the nucleus and facilitates the transcription of Notch target genes (c‐myc and cyclin D1). Signaling stops through the ubiquitination of NICD by SEL‐10 resulting in proteasomal degradation of NICD. ADAM, A disintegrin and metalloproteinase; CBF1, c‐promoter binding factor 1; c‐Myc, cellular myelocytomatosis; CSL, CBF1/RBP‐Jk/Su(H)/LAG‐1; DLL1, delta like protein 1; LAG‐1, LAG‐1 family transcription factor; MAM, mastermind; MiB, mindbomb; NECD, notch extracellular domain; NICD, notch intracellular domain; p300, histone acetyltransferase; RBP‐Jk, recombining binding protein suppressor of hairless; SEL‐10, suppressor of lin‐12‐like protein 10; Su(H), suppressor of hairless; γ‐secretase, gamma secretase
